MNXR205605: reaction in the MetaNetX namespace

Reaction: N-retinylidene-N-retinylethanolamine + 11-cis-retinyl hexadecanoate = 11-cis-retinol + Phosphatidylcholine
Not balanced or not checked.
Compounds:
- N-retinylidene-N-retinylethanolamine (MNXM114152; chebi:71980), C42H58NO, charge 1, SMILES CC1=C(/C=C/C(C)=C/C=C/C2=CC=[N+](CCO)C(/C=C(C)/C=C/C=C(C)/C=C/C3=C(C)CCCC3(C)C)=C2)C(C)(C)CCC1
- 11-cis-retinyl hexadecanoate (MNXM1371269; chebi:16254), C36H60O2, charge 0, SMILES CCCCCCCCCCCCCCCC(=O)OC/C=C(C)/C=C\C=C(C)\C=C\C1=C(C)CCCC1(C)C
- 11-cis-retinol (MNXM1363772; chebi:16302), C20H30O, charge 0, SMILES CC1=C(/C=C/C(C)=C/C=C\C(C)=C\CO)C(C)(C)CCC1
- Phosphatidylcholine (MNXM1564056; vmhM:pchol_hs), C10H18NO8P*2, charge 0, SMILES [*]C(=O)OCC(COP(=O)([O-])OCC[N+](C)(C)C)OC([*])=O

The same reaction in each source database:
- VMH HMR_6639: Phosphatidylcholine + 11-cis-retinol => 2-Acyl-Sn-Glycero-3-Phosphocholine + 11-Cis-Retinyl-Palmitate
